Published model iPP668: Proline Metabolism
Organism: an organism that the file does not name
1 reaction.
The model file names no subsystems; reactions are grouped by the subsystem or pathway that their identifiers have in BiGG, VMH, KEGG or MetaCyc, so a group may be only a fragment of its pathway.

reaction | equation | compartment | EC | gene rule | PMID
PYR5CDm: D1 pyrroline 5 carboxylate dehydrogenase  mitochondrial | glu5sa + h2o + nadp -> glu-L + 2 h + nadph | mitochondria | 1.5.1.12 | - | -